EC 3.1.4.43: glycerophosphoinositol inositolphosphodiesterase (BRENDA)

Protein in Rattus norvegicus: studied in [Dawson 1977]
Natural substrates and products in Rattus norvegicus: sn-glycero-3-phospho-1-inositol + H2O -> ? (catabolism of phosphatidylinositol) [Dawson 1977]
Substrates and products in Rattus norvegicus: D-myo-inositol 1,2-cyclic phosphate + H2O -> 1D-myo-inositol 1-phosphate + H+ [Dawson 1977]; sn-glycero-3-phospho-1-inositol -> glycerol + inositol cyclic phosphate (product: the enzyme can act as a cyclizing phosphotransferase) [Dawson 1977]; sn-glycero-3-phospho-1-inositol + H2O -> glycerol + inositol 1-phosphate [Dawson 1977]
Metals and ions in Rattus norvegicus: Ca2+ (2-3 mM, stimulates) [Dawson 1977]; Mn2+ (limited stimulation) [Dawson 1977]
Inhibitors (-) in Rattus norvegicus: EDTA [Dawson 1977]; Mg2+ [Dawson 1977]
KM in Rattus norvegicus: 2.2 mM for sn-glycero-3-phospho-1-inositol [Dawson 1977]
Source tissue in Rattus norvegicus: kidney (outer cortex, brush border of proximal tubules) [Dawson 1977]
pH optimum in Rattus norvegicus: 7.8-8.6 [Dawson 1977]

References:
[Dawson 1977] Dawson, R.M.C.; Hemington, N. A phosphodiesterase in rat kidney cortex that hydrolyses glycerylphosphorylinositol (1977), Biochem. J., 162, 241-245.